GYP8 (SGD:S000001867)
Organism: Saccharomyces cerevisiae S288C
Type: Gene Ontology causal activity model

Annotated activities:
- GYP8 has GTPase activator activity; input YPT1 [direct assay: PMID 12189143]
- GYP8 acts in vesicle-mediated transport [mutant phenotype: PMID 12189143]
Other statements:
- GYP8 (located in cytoplasm) [direct assay: PMID 12189143]